trans,polycis-polyprenyl diphosphate synthase [(2Z,6E)-farnesyl diphosphate specific]
EC 2.5.1.88
Class: Transferases > Transferring alkyl or aryl groups, other than methyl groups > Transferring alkyl or aryl groups, other than methyl groups (only sub-subclass identified to date)
Systematic name: (2Z,6E)-farnesyl-diphosphate:isopentenyl-diphosphate cistransferase (adding 9--11 isopentenyl units)

[Reaction]
(2Z,6E)-farnesyl diphosphate + n isopentenyl diphosphate = n diphosphate + trans,polycis-polyprenyl diphosphate (n = 9--11)

[Reactions in KEGG]
2-cis,6-trans-Farnesyl diphosphate + n Isopentenyl diphosphate <=> n Diphosphate + trans,polycis-Polyprenyl diphosphate (R09731)

[Substrates]
(2Z,6E)-farnesyl diphosphate; isopentenyl diphosphate

[Products]
diphosphate; trans,polycis-polyprenyl diphosphate

[Pathways]
Terpenoid backbone biosynthesis (map00900)
Biosynthesis of secondary metabolites (map01110)

[Comment]
Highest activity with (2Z,6E)-farnesyl diphosphate as allylic substrate. Broad product specificity with the major product being dodecaprenyl diphosphate. Synthesizes even C70 prenyl diphosphate as the maximum chain-length product [1].

[Orthologs]
trans,polycis-polyprenyl diphosphate synthase (K21273)

[History]
EC 2.5.1.88 created 2010

[References]
Ambo T et al. Cloning and functional analysis of cis-prenyltransferase from Thermobifida fusca. J Biosci Bioeng 107:620-2 (2009) PMID:19447338
